Organism: Buchnera aphidicola subsp. Acyrthosiphon pisum (strain APS) (Acyrthosiphon pisum symbiotic bacterium)

Member: Transketolase, gene tkt (BU094), UniProt P57195, EC 2.2.1.1
  D-sedoheptulose 7-phosphate + D-glyceraldehyde 3-phosphate = aldehydo-D-ribose 5-phosphate + D-xylulose 5-phosphate [RHEA:10508]
  Cofactors: Mg(2+), Ca(2+), Mn(2+), Co(2+), thiamine diphosphate
  Function: Catalyzes the transfer of a two-carbon ketol group from a ketose donor to an aldose acceptor, via a covalent intermediate with the cofactor thiamine pyrophosphate (By similarity). Thus, catalyzes the reversible transfer of a two-carbon ketol group from sedoheptulose-7-phosphate to glyceraldehyde-3-phosphate, producing xylulose-5-phosphate and ribose-5-phosphate (By similarity).
  Evidence for the pathway: curator inference

Sub-pathway: D-ribose 5-phosphate from D-ribulose 5-phosphate (non-oxidative stage)
Step 1 of 1: Ribose-5-phosphate isomerase A, gene rpiA (BU411), UniProt P57489, EC 5.3.1.6
  aldehydo-D-ribose 5-phosphate = D-ribulose 5-phosphate [RHEA:14657]
  Function: Catalyzes the reversible conversion of ribose-5-phosphate to ribulose 5-phosphate.
  Evidence for the pathway: by sequence model

Sub-pathway: D-glyceraldehyde 3-phosphate and beta-D-fructose 6-phosphate from D-ribose 5-phosphate and D-xylulose 5-phosphate (non-oxidative stage)
Step 2 of 3: Transaldolase, gene tal (BU093), UniProt P57194, EC 2.2.1.2
  D-sedoheptulose 7-phosphate + D-glyceraldehyde 3-phosphate = D-erythrose 4-phosphate + beta-D-fructose 6-phosphate [RHEA:17053]
  Location: Cytoplasm
  Evidence for the pathway: by sequence model

Sub-pathway: D-ribulose 5-phosphate from D-glucose 6-phosphate (oxidative stage)
Step 1 of 3: Glucose-6-phosphate 1-dehydrogenase, gene zwf (BU320), UniProt P57405, EC 1.1.1.49
  D-glucose 6-phosphate + NADP(+) = 6-phospho-D-glucono-1,5-lactone + NADPH + H(+) [RHEA:15841]
  Function: Catalyzes the oxidation of glucose 6-phosphate to 6-phosphogluconolactone.
  Evidence for the pathway: by sequence model
Step 2 of 3: 6-phosphogluconolactonase, gene pgl (BU293), UniProt P57380, EC 3.1.1.31
  6-phospho-D-glucono-1,5-lactone + H2O = 6-phospho-D-gluconate + H(+) [RHEA:12556]
  Function: Catalyzes the hydrolysis of 6-phosphogluconolactone to 6-phosphogluconate.
  Evidence for the pathway: by sequence model
Step 3 of 3: 6-phosphogluconate dehydrogenase, decarboxylating, gene gnd (BU107), UniProt P57208, EC 1.1.1.44
  6-phospho-D-gluconate + NADP(+) = D-ribulose 5-phosphate + CO2 + NADPH [RHEA:10116]
  Function: Catalyzes the oxidative decarboxylation of 6-phosphogluconate to ribulose 5-phosphate and CO(2), with concomitant reduction of NADP to NADPH.
  Evidence for the pathway: by similarity

Pathway: pentose phosphate pathway (carbohydrate degradation) in Buchnera aphidicola subsp. Acyrthosiphon pisum (strain APS) (Acyrthosiphon pisum symbiotic bacterium).
